Parkinson disease pathway(red, up-regulated)
Driver pattern identification over the gene co-expression of drug response in ovarian cancer by integrating high throughput genomics data. Xinguo Lu, et al. Sci Rep. 2017;7:16188. PMC5700962, Figure 8

Parkinson disease pathway(red, up-regulated). NDUFB5 and SLC18A1 are enriched in this pathway. NDUFB5 is a gene alias of the complex 1 deficiency(Cx1) and SLC18A1 is a gene alias of the vesicular amine transporter(VMAT).

Candidate Homo sapiens genes, from OCR of the figure and alias matching: SNCA, TH, COP1, HTRA2, F2
